Source: MetaCyc pathway diagram

Processes:
1. geranyl diphosphate + H2O => (-)-endo-fenchol + diphosphate
   catalysed by: monoterpene synthase; (-)-endo-fenchol cyclase
2. geranyl diphosphate => (-)-α-pinene + diphosphate
   catalysed by: (4S)-limonene synthase; pinene synthase; terpinolene synthase; 3-carene synthase; β-phellandrene synthase; monoterpene synthase; camphene synthase; 1,8-cineole synthase
3. geranyl diphosphate => (4S)-limonene + diphosphate
   catalysed by: δ-selinene synthase; β-phellandrene synthase; γ-humulene synthase; (4S)-limonene synthase; pinene synthase; 1,8-cineole synthase; terpinolene synthase; monoterpene synthase; 3-carene synthase; myrcene synthase; camphene synthase

The pathway described above is: fenchol biosynthesis II

Identifier: PWY-6445
